Organism: Nostoc punctiforme (strain ATCC 29133 / PCC 73102)

Sub-pathway: CO(2) and NH(3) from urea (urease route)
Step 1 of 1: Urease subunit gamma, gene ureA (Npun_F0823), UniProt B2IT64, EC 3.5.1.5
  urea + 2 H2O + H(+) = hydrogencarbonate + 2 NH4(+) [RHEA:20557]
  Location: Cytoplasm
  Evidence for the pathway: by sequence model
Step 1 of 1: Urease subunit beta, gene ureB (Npun_F0824), UniProt B2IT65, EC 3.5.1.5
  urea + 2 H2O + H(+) = hydrogencarbonate + 2 NH4(+) [RHEA:20557]
  Location: Cytoplasm
  Evidence for the pathway: by sequence model
Step 1 of 1: Urease subunit alpha, gene ureC (Npun_F0825), UniProt B2IT66, EC 3.5.1.5
  urea + 2 H2O + H(+) = hydrogencarbonate + 2 NH4(+) [RHEA:20557]
  Cofactors: Ni cation
  Location: Cytoplasm
  Evidence for the pathway: by sequence model

Pathway: urea degradation (nitrogen metabolism) in Nostoc punctiforme (strain ATCC 29133 / PCC 73102).
